The MamG (LG)4 repeat (MamG) Family (TC 9.B.95)
===============================================

Transporter Classification Database family. Class 9: Incompletely Characterized Transport Systems; subclass 9.B: Putative transport proteins. 4 transport systems.

9.B.95.1.1  MamG (encoded within a magnetosome island) (85 aas; 2 TMSs). This protein is very glycine-rich as are all of its homologues. All are from magnetotactic bacteria.
  Example: MamG of Magnetospirillum gryphiswaldense (CAE12018) [Bacteria]
  Protein: mamG (Q6NE75) - Magnetosome protein MamG - Magnetospirillum gryphiswaldense (strain DSM 6361 / JCM 21280 / NBRC 15271 / MSR-1) - 2 TMS - Cell membrane / Lipid-anchor
  PMIDs: 17449609, 16237001

9.B.95.1.2  Magnetosome mebrane specific protein 5, Mms5, of 215 aas and 2 C-terminal TM
  Example: Mms5 of Magnetospirillum gryphiswaldense MSR-1
  Protein: AVM72784.1 - magnetosome mebrane specific protein 5 - Magnetospirillum gryphiswaldense MSR-1 - 2 TMS

9.B.95.1.3  Cell wall protein TIR3 precursor of 197 aas and 2 C-terminal TMSs.
  Example: TIR3 of Magnetospirillum sp. LM-5
  Protein: WP_173976919.1 - cell wall protein TIR3 precursor - Magnetospirillum sp. LM-5 - 2 TMS

9.B.95.1.4  Putative magnetic particle specific iron-binding protein Mms6 of 188 aas and 2 C-terminal TM
  Example: Mms6 of Magnetospirillum sp. SS-4
  Protein: CAA7626576.1 - Putative magnetic particle specific iron-binding protein mms6 - Magnetospirillum sp. SS-4 - 2 TMS